Relations of Homo sapiens GUCY2C in Comparative Toxicogenomics Database, through Pathway Commons

GUCY2C is affected by 2,3,7,8-tetrachlorodibenzodioxine [PMID 21296121]; Arsenic [PMID 25304211]; aflatoxin B1 [PMID 27153756]; azoxystrobin [PMID 33512557]; benzo[a]pyrene [PMID 27901495]; benzo[e]pyrene [PMID 30157460]; bisphenol A [PMID 31601247]; cadmium atom [PMID 35301059]; deguelin [PMID 33512557]; ivermectin [PMID 32959892]; menadione [PMID 20044591]; methapyrilene [PMID 30157460]; picoxystrobin [PMID 33512557]; pyrimidifen [PMID 33512557]; rotenone [PMID 33512557]; sodium arsenite [PMID 34032870]; tebufenpyrad [PMID 33512557]; trichostatin A [PMID 24935251]; triclosan [PMID 30510588]; valproic acid [PMID 24935251].